1D-myo-inositol 1,2,4,5,6-pentakisphosphate(10-) (Homo sapiens): relations recorded in HumanCyc
The pairs below are inferred automatically from reactions and complexes. Any citations are for those, not for the pair itself.

1D-myo-inositol 1,2,4,5,6-pentakisphosphate(10-) is produced from myo-inositol hexakisphosphate(12-).